De novo biosynthesis and salvage pathways for purines in Mtb illustrating the impact of GuaB2 inhibition
The Inosine Monophosphate Dehydrogenase, GuaB2, Is a Vulnerable New Bactericidal Drug Target for Tuberculosis. Vinayak Singh, et al. ACS Infect Dis. 2017 Jan 13;3(1):5-17. PMC5241705, F7

De novo biosynthesis and salvage pathways for purines in Mtb illustrating the impact of GuaB2 inhibition. Solid black arrows denote steps in the de novo pathway, and dashed black arrows denote steps in the salvage pathway. Gray dashed arrows denote steps for which canonical enzymes are absent from Mtb. Abbreviations: add, Rv3313c, adenosine deaminase; adk, Rv0733, adenylate kinase; ADP, adenosine diphosphate; adoK, Rv2202c, adenosine kinase; AMP, adenosine 5′-monophosphate; apt, adenine phosphoribosyltransferase; ATP, adenosine triphosphate; atpA-H, Rv1304-1311, ATP synthase; dADP, deoxyadenosine diphosphate; dATP, deoxyadenosine triphosphate; deoD, Rv3307, purine-nucleoside phosphorylase; dGDP, deoxyguanosine diphosphate; dGTP, deoxyguanosine triphosphate; gmk, Rv1389, guanylate kinase; GMP, guanosine 5′-monophosphate; GDP, guanosine diphosphate; GTP, guanosine triphosphate; guaA, GMP synthase; guaB2, inosine monophosphate dehydrogenase (IMPDH); hpt, Rv3624c, hypoxanthine-guanine phosphoribosyltransferase; IMP, inosine 5′-monophosphate; iunH, Rv3393, purine nucleosidase; ndkA, Rv2445c, nucleoside-diphosphate kinase; PRPP, 5-phosphoribosyl 1-pyrophosphate; purA, Rv0357c, adenylosuccinate synthetase; purB, Rv0777, adenylosuccinate lyase; RNR, ribonucleotide reductase; XMP, xanthosine 5′-monophosphate.
